EC 4.2.2.3: mannuronate-specific alginate lyase (BRENDA) (part 4 of 9)
Reaction: R2-beta-D-mannuronic acid-R1 = R2-OH + 4-deoxy-alpha-L-erythro-hex-4-enopyranuronosyl-R1

Oglesby, L.L.; Jain, S.; Ohman, D.E. Membrane topology and roles of Pseudomonas aeruginosa Alg8 and Alg44 in alginate polymerization (2008), Microbiology, 154, 1605-1615.
Organisms: Pseudomonas aeruginosa
Protein: algL (Q06749)
Natural substrates and products: AlgL is an alginate lyase that can degrade newly formed alginate polymers. Mutants of strain FRD1 defective in one of several periplasmic proteins, AlgKGX, for alginate secretion release alginate fragments due to the activity of an alginate lyase in the periplasm, which cleaves the newly formed polymers, overview. AlgK, AlgG, AlgX and AlgL may form a periplasmic scaffold to bring newly synthesized polymers to the outer-membrane porin, AlgE, and protect the polymer from degradation by AlgL
Localisation: periplasm
Cloning: AlgL is co-expressed in the algD operon
Names used: alginate lyase; AlgL

Ma, L.Y.; Chi, Z.M.; Li, J.; Wu, L.F. Overexpression of alginate lyase of Pseudoalteromonas elyakovii in Escherichia coli, purification, and characterization of the recombinant alginate lyase (2008), World J. Microbiol. Biotechnol., 24, 89-96.
Organisms: Pseudoalteromonas elyakovii
Substrates and products: alginate -> unsaturated algino-oligosaccharides; poly alpha-L-guluronate -> oligo-alpha-1,4-L-guluronate; poly beta-D-mannuronate -> oligo-beta-1,4-D-mannuronate
Metals and ions: BaCl2 (stimulates activity, relative activity: 198%); CaCl2 (stimulates activity, relative activity: 176%); KCl (stimulates activity, relative activity: 109%); MgCl2 (stimulates activity, relative activity: 156%); MnCl2 (stimulates activity, relative activity: 121%); NaCl (stimulates activity, relative activity: 113%)
Activators (+): BaCl2; CaCl2; KCl; MgCl2; MnCl2; NaCl
Inhibitors (-): 1,10-phenanthroline (relative activity: 95%); AgNO3 (relative activity: 28%); CoCl2 (relative activity: 717); EDTA (relative activity: 48%); EGTA (relative activity: 71%); PMSF (relative activity: 95%); SDS; ZnSO4 (relative activity: 78%)
Molecular weight: 32000 Da (SDS-PAGE)
pH optimum: 7; 7.5 (assay at)
pH range: 6-7
Temperature optimum: 30 °C
Thermal stability: 70 °C (enzyme totally inactivated at 70°C within 10 min)
Cloning: overexpressed in Escherichia coli
Purification: using gel filtraton and anion-exchange chromatography
Names used: alginate lyase; alyPEEC

Lafay, B.; Ruimy, R.; de Traubenberg, C.R.; Breittmayer, V.; Gauthier, M.J.; Christen, R. Roseobacter algicola sp. nov., a new marine bacterium isolated from the phycosphere of the toxin-producing dinoflagellate Prorocentrum lima (1995), Int. J. Syst. Bacteriol., 45, 290-296.
Organisms: 
Organism: no activity in Marinovum algicola []; no activity in Marinovum algicola ATCC 51442 []

Hay, I.D.; Gatland, K.; Campisano, A.; Jordens, J.Z.; Rehm, B.H. Impact of alginate overproduction on attachment and biofilm architecture of a supermucoid Pseudomonas aeruginosa strain (2009), Appl. Environ. Microbiol., 75, 6022-6025.
Organisms: Flavobacterium sp.
Substrates and products: treatment of the supermucoid biofilm of the supermucoid Pseudomonas aeruginosa strain PDO300DELTAalg8(pBBR1MCS-5:alg8) with alginate lyase results in the breakdown of the microcolony structure, but this treatment had little effect on the mucoid and nonmucoid biofilms
Names used: alginate lyase

Matsushima, R.; Danno, H.; Uchida, M.; Ishihara, K.; Suzuki, T.; Kaneniwa, M.; Ohtsubo, Y.; Nagata, Y.; Tsuda, M. Analysis of extracellular alginate lyase and its gene from a marine bacterial strain, Pseudoalteromonas atlantica AR06 (2010), Appl. Microbiol. Biotechnol., 86, 567-576.
Organisms: Pseudoalteromonas atlantica, Pseudoalteromonas atlantica AR06
Substrates and products: alginate -> unsaturated algino-oligosaccharides (the substrates is depolymerized mainly into the dimer to tetramer forms) [Pseudoalteromonas atlantica, Pseudoalteromonas atlantica AR06]; poly-beta1,4-D-mannuronate -> beta-D-mannuronate (the substrates is depolymerized mainly into the dimer to tetramer forms) [Pseudoalteromonas atlantica, Pseudoalteromonas atlantica AR06]
Metals and ions: K+ (the addition of K+ at a concentration of 50 mM results in a 10% increase in activity level) [Pseudoalteromonas atlantica]; Mg2+ (the addition of 50 mM Mg2+ leads to a 2fold increase in activity level) [Pseudoalteromonas atlantica]; Na+ (the addition of Na+ at a concentration of 50 mM results in a 10% increase in activity level) [Pseudoalteromonas atlantica]
Inhibitors (-): EDTA (the addition of 50 mM EDTA leads to a 3fold decrease in activity level) [Pseudoalteromonas atlantica]
pH optimum: 7.4 [Pseudoalteromonas atlantica]
Temperature optimum: 40 °C [Pseudoalteromonas atlantica]
Thermal stability: 20-50 °C (the enzyme activities at 20 and 50°C decrease to 50% and 30%, respectively) [Pseudoalteromonas atlantica]
Names used: alginate lyase [Pseudoalteromonas atlantica]; PM lyase [Pseudoalteromonas atlantica]

Duan, G.; Han, F.; Yu, W. Cloning, sequence analysis, and expression of gene alyPI encoding an alginate lyase from marine bacterium Pseudoalteromonas sp. CY24 (2009), Can. J. Microbiol., 55, 1113-1118.
Organisms: Pseudoalteromonas sp.
Substrates and products: alginate -> unsaturated algino-oligosaccharides
Metals and ions: Ca2+ (136% relative activity at 1 mM); Fe3+ (147% relative activity at 1 mM); K+ (117% relative activity at 50 mM); Mn2+ (150% relative activity at 1 mM); Na+ (280% relative activity at 100 mM)
Inhibitors (-): (NH4)2SO4 (96% residual activity at 1 mM); Ba2+ (79% residual activity at 1 mM); EDTA (56% residual activity at 1 mM); K+ (67% residual activity at 100 mM); Mg2+ (87% residual activity at 1 mM); Na+ (59% residual activity at 900 mM); Ni2+ (67% residual activity at 1 mM); SDS (35% residual activity at 1 mM); Zn2+ (68% residual activity at 1 mM)
KM: 2.36 mM for alginate (in 50 mM phosphate buffer, pH 7.0, at 40°C)
Molecular weight: 57400 Da (calculated from amino acid sequence); 58000 Da (SDS-PAGE)
pH optimum: 7 (in the presence of 0.1 M NaCl)
pH range: 6-10.6
Temperature optimum: 40 °C (in the presence of 0.1 M NaCl)
Thermal stability: 20-50 °C (the residual activity decreases when the temperature goes above 20°C and disappears at 50°C)
Cloning: expressed in Escherichia coli BL21(DE3) cells
Purification: Ni-Sepharose column chromatography
Names used: alginate lyase; AlyPI; polymannuronate lyase

Kobayashi, T.; Uchimura, K.; Miyazaki, M.; Nogi, Y.; Horikoshi, K. A new high-alkaline alginate lyase from a deep-sea bacterium Agarivorans sp. (2009), Extremophiles, 13, 121-129.
Organisms: Agarivorans sp., Agarivorans sp. JAM-A1m
Protein: B5BSV2 [Agarivorans sp., Agarivorans sp. JAM-A1m]
Substrates and products: alginate -> unsaturated algino-oligosaccharides (the enzyme degrades alginate by endo fashion, the enzyme degrades favorably mannuronate-guluronate and guluronate-rich fragments in alginate, shows substrate specificity toward beta-D-mannuronic acid blocks of hydrolysed alginate; product: 4-deoxy-L-erythro-hex-4-enopyranosyluronic acids as the non-reducing terminal moiety are contained in the products) [Agarivorans sp., Agarivorans sp. JAM-A1m]
Metals and ions: Zn2+ (111% relative activity at 1 mM) [Agarivorans sp.]
Activators (+): (NH4)2SO4 (409% relative activity at 200 mM) [Agarivorans sp.]; CH3COO- NH4+ (298% relative activity at 200 mM) [Agarivorans sp.]; CH3COONa (233% relative activity at 200 mM) [Agarivorans sp.]; K2HPO4 (439% relative activity at 200 mM) [Agarivorans sp.]; KCl (521% relative activity at 200 mM) [Agarivorans sp.]; NaBr (712% relative activity at 200 mM) [Agarivorans sp.]; NaCl (best activator, 823% relative activity at 200 mM, the activity is increased to 1.8times by adding 0.2 M NaCl, the activity reaches maximum at 0.6-0.8 M NaCl, which is around 20 times without NaCl) [Agarivorans sp.]; NaF (419% relative activity at 200 mM) [Agarivorans sp.]; NH4Cl (549% relative activity at 200 mM) [Agarivorans sp.]
Inhibitors (-): Ca2+ (95% inhibition at 1 mM) [Agarivorans sp.]; CuSO4 (7% inhibition at 1 mM) [Agarivorans sp.]; EDTA (86%inhibition at 5 mM) [Agarivorans sp.]; EGTA (86% inhibition at 5 mM) [Agarivorans sp.]; Hg2+ (80% inhibition at 1 mM) [Agarivorans sp.]; Mn2+ (28% inhibition at 1 mM) [Agarivorans sp.]; Ni2+, Co2+, and Mg2+ ions do not affect enzyme activity, dithiothreitol and 2-mercaptoethanol (5 mM each) do not affect the enzyme activity at all [Agarivorans sp.]; Ni2+ (95% inhibition at 1 mM) [Agarivorans sp.]; Pd2+ (95% inhibition at 1 mM) [Agarivorans sp.]; Sr2+ (46% inhibition at 1 mM) [Agarivorans sp.]
Specific activity: 0.142 µmol/min/mg (crude extract, at pH 10.0) [Agarivorans sp.]; 108.5 µmol/min/mg (after 764.1fold purification, at pH 10.0) [Agarivorans sp.]
Molecular weight: 31000 Da (SDS-PAGE) [Agarivorans sp.]; 32300 Da (calculated from amino acid sequence) [Agarivorans sp.]
pH optimum: 10 (the optimal pH is around 10 in glycine-NaOH buffer) [Agarivorans sp.]
Temperature optimum: 30 °C (around 30°C) [Agarivorans sp.]
pH stability: 6-10 (A1m is quite stable in incubation at 30°C for 1 h between pH 6.0 and 9.0. When the optimal pH in the presence of 0.2 M NaCl is shifted to pH 9.0, the activity is more than 10times compared with that at pH 9 in the absence of NaCl. Similar results are observed in 100 mM borate buffer with or without 0.2 M NaCl. The stability of A1m in various pH buffers is unaffected by adding NaCl) [Agarivorans sp.]
Thermal stability: 20-50 °C (A1m is rapidly inactivated upon incubation at 30-50°C for 15 min in 20 mM glycine-NaOH buffer (pH 9) with or without 0.2 M NaCl. The residual activity after treatment at 30°C with 0.2 M NaCl is 53% of the residual activity without NaCl. The residual activities after treatment at 50°C are 10% of the initial activities after incubation at 30°C with or without NaCl. Activation of the enzyme by NaCl is prominent between 25 and 35°C) [Agarivorans sp.]
Purification: SuperQ Toyopearl column chromatography, butyl Toyopearl column chromatography, and ammonium sulfate fractionation [Agarivorans sp.]
Names used: A1m [Agarivorans sp.]; alginate lyase [Agarivorans sp.]; polymannuronate lyase [Agarivorans sp.]

Hata, M.; Kumagai, Y.; Rahman, M.; Chiba, S.; Tanaka, H.; Inoue, A.; Ojima, T. Comparative study on general properties of alginate lyases from some marine gastropod mollusks (2009), Fish. Sci., 75, 755-763.
Organisms: Haliotis discus hannai, Haliotis iris, Littorina brevicula, Omphalius rusticus
Substrates and products: alginate -> unsaturated algino-oligosaccharides (the enzyme preferably degrades poly-beta-D-mannuronic acid-rich substrate, is also able to degrade poly-beta-D-mannuronic acid/poly-alpha-L-guluronic acid block but hardly poly-alpha-L-guluronic acid block) [Haliotis discus hannai, Littorina brevicula, Haliotis iris, Omphalius rusticus]
Source tissue: hepatopancreas [Haliotis discus hannai, Littorina brevicula, Haliotis iris, Omphalius rusticus]
Molecular weight: 28000 Da (SDS-PAGE) [Haliotis discus hannai]; 28000 Da (three alginate lyases with molecular masses of 35000, 32000, and 28000 Da are isolated, SDS-PAGE) [Littorina brevicula]; 32000 Da (three alginate lyases with molecular masses of 35000, 32000, and 28000 Da are isolated, SDS-PAGE) [Littorina brevicula]; 34000 Da (SDS-PAGE) [Haliotis iris, Omphalius rusticus]; 35000 Da (three alginate lyases with molecular masses of 35000, 32000, and 28000 Da are isolated, SDS-PAGE) [Littorina brevicula]
pH optimum: 7.5 [Littorina brevicula]; 8-8.5 [Haliotis discus hannai, Haliotis iris, Omphalius rusticus]
Temperature optimum: 35 °C [Haliotis iris]; 45 °C [Haliotis discus hannai, Omphalius rusticus]; 50 °C [Littorina brevicula]
pH stability: 3-11 (the pH range at which 90% or more activity of the enzymes remains s pH 3.0-11.0) [Littorina brevicula]; 6-9 (the pH range at which 90% or more activity of the enzymes remained was pH 6.0-9.0) [Haliotis discus hannai]; 6-9 (the pH range at which 90% or more activity of the enzymes remains) [Haliotis iris, Omphalius rusticus]
Thermal stability: 38 °C (temperature at which activity decreases to 50% of the original activity for 20 min incubation is 38°C) [Haliotis iris]; 41 °C (temperature at which activity decreases to 50% of the original activity for 20 min incubation is 43°C) [Omphalius rusticus]; 43 °C (temperature at which activity decreases to 50% of the original activity for 20 min incubation is 41°C) [Haliotis discus hannai]; 50 °C (temperature at which activity decreases to 50% of the original activity for 20 min incubation is 50°C) [Littorina brevicula]
Purification: ammonium sulfate fractionation, Toyopearl CM-650 M column chromatography, and hydroxyapatite column chromatography [Haliotis discus hannai, Littorina brevicula, Haliotis iris, Omphalius rusticus]
Names used: alginate lyase [Haliotis discus hannai, Littorina brevicula, Haliotis iris, Omphalius rusticus]; ALY [Haliotis discus hannai, Haliotis iris, Omphalius rusticus]; Aly28 (isoform) [Littorina brevicula]; Aly32 (isoform) [Littorina brevicula]; Aly35 (isoform) [Littorina brevicula]; poly(M) lyase [Haliotis discus hannai, Littorina brevicula, Haliotis iris, Omphalius rusticus]

Alipour, M.; Suntres, Z.E.; Omri, A. Importance of DNase and alginate lyase for enhancing free and liposome encapsulated aminoglycoside activity against Pseudomonas aeruginosa (2009), J. Antimicrob. Chemother., 64, 317-325.
Organisms: Homo sapiens
Source tissue: sputum
Application: medicine (treatment with AlgL improves killing of the mucoid strain PA-489121 of Pseudomonas aeruginosa, the coadministration of DNase and AlgL is essential for enhanced activity in reducing biofilm growth and sputum bacterial counts)
Names used: alginate lyase; AlgL

Gimmestad, M.; Ertesvag, H.; Heggeset, T.M.; Aarstad, O.; Svanem, B.I.; Valla, S. Characterization of three new Azotobacter vinelandii alginate lyases, one of which is involved in cyst germination (2009), J. Bacteriol., 191, 4845-4853.
Organisms: Azotobacter vinelandii
Substrates and products: alginate -> unsaturated algino-oligosaccharides (isoforms AlyA1, AlyA2, and AlyA3 preferably cleave the bond between guluronic acid and mannuronic acid, resulting in a guluronic acid residue at the new reducing end, but isoform AlyA3 also degrades the other three possible bonds in alginate); G-alginate -> ? (purified alpha-L-guluronic acid blocks containing more than 90% alpha-L-guluronic acid); M-alginate -> ? (pure 1-4-linked beta-D-mannuronic acid); MG-alginate -> ? (alginate epimerized by AlgE4 and containing 47% alpha-L-guluronic acid with no alpha-L-guluronic acid blocks, 100% activity; product: isoforms AlyA1, AlyA2, and AlyA3 produce mainly DELTAG and DELTAGMG as their end products, isoform AlyA3 produces as many trimers as it does dimers and tetramers)
Metals and ions: Ca2+ (the activity of isoform AlyA3 is stimulated by Ca2+, an increase by 5fold is observed upon increasing the concentration of Ca2+ from 0.02 mM to 6.3 mM); the activities of isoforms AlyA1 and AlyA2 are not affected by addition of similar concentrations of Ca2+
Function: malfunction (strains lacking alyA3 germinate poorly compared to wild type cells)
Molecular weight: 25900 Da (isoform AlyA1, calculated from amino acid sequence); 26600 Da (isoform AlyA2, calculated from amino acid sequence); 49400 Da (isoform AlyA3, calculated from amino acid sequence)
pH optimum: 6.8 (isoform AlyA2); 7.5 (isoform AlyA3); 7.8 (isoform AlyA1)
pI: 4.2 (isoform AlyA3, calculated from amino acid sequence); 5.6 (isoform AlyA2, calculated from amino acid sequence); 9.7 (isoform AlyA1, calculated from amino acid sequence)
Cloning: expressed in Escherichia coli DH5alpha cells
Purification: HiTrap SP column chromatography (isoform AlyA1), HiTrap Q column chromatography (isoform AlyA2 and AlyA3), and butyl Sepharose column chromatography (isoform AlyA2)
Names used: alginate lyase; AlyA1 (isoform); AlyA2 (isoform); AlyA3 (isoform)

Ochiai, A.; Yamasaki, M.; Mikami, B.; Hashimoto, W.; Murata, K. Crystal structure of exotype alginate lyase Atu3025 from Agrobacterium tumefaciens (2010), J. Biol. Chem., 285, 24519-24528.
Organisms: Agrobacterium tumefaciens
Protein: Atu3025 (A9CEJ9) (Atu3025 (A9CEJ9): polysaccharide lyase family 15)
Substrates and products: alginate -> ?; alginate -> unsaturated algino-monosaccharides (ATU3025 acts on alginate polysaccharides and oligosaccharides exolytically and releases unsaturated monosaccharides from the substrate terminal)
Specific activity: 1.14 µmol/min/mg (wild-type, pH 7.5, 30°C)
Variants: H311A (0.3% of wild-type activity); H531A (inactive); R199A (4.3% of wild-type activity); W467A (0.45% of wild-type activity); Y365F (0.011% of wild-type activity)
Molecular weight: 87870 Da (calculated from amino acid sequence)
Crystal structure: crystal structures of native protein and its inactive mutant H531A in complex with alginate trisaccharide, at 2.10 and 2.99 A resolutions with final R-factors of 18.3 and 19.9%, respectively. The enzyme is comprised of an alpha/alpha-barrel plus anti-parallel beta-sheet as a basic scaffold. His311 and Tyr365 are the catalytic base and acid, respectively. A short alpha-helix in the central alpha/alpha-barrel domain and a conformational change at the interface between the central and C-terminal domains are essential for the exolytic mode of action; wild type and mutant enzyme H531A in complex with alginate trisaccharide, sitting drop vapor diffusion method, using 80 mM Tris-HCl (pH 8.5), 24% (w/v) polyethylene glycol 4,000, 0.16 M magnesium chloride, and 20% (v/v) glycerol
Cloning: expressed in Escherichia coli B834(DE3) cells; expression in Escherichia coli
Purification: DEAE-Toyopearl 650M column chromatography, Q Sepharose column chromatography, and Superdex 200 gel filtration
Names used: Atu3025 (member of the polysaccharide lyase family 15); exotype alginate lyase

Lee, J.; Bae, M.; Kim, Y.; Nam, S. Identification and characterization of alginate lyase producing Pseudomonas sp. N7151-6 (2009), Korean J. Microbiol. Biotechnol., 37, 350-354.
Organisms: Pseudomonas sp., Pseudomonas sp. N7151-6
pH optimum: 7 [Pseudomonas sp.]
pH range: 5-9 [Pseudomonas sp.]
Temperature optimum: 30 °C [Pseudomonas sp.]
Temperature range: 23-37 °C [Pseudomonas sp.]
Purification: partially purified by ultrafiltration [Pseudomonas sp.]
Names used: alginate lyase [Pseudomonas sp.]

Uchimura, K.; Miyazaki, M.; Nogi, Y.; Kobayashi, T.; Horikoshi, K. Cloning and sequencing of alginate lyase genes from deep-sea strains of Vibrio and Agarivorans and characterization of a new Vibrio enzyme (2010), Mar. Biotechnol., 12, 526-533.
Organisms: Agarivorans sp., Agarivorans sp. JAM-A1m, Vibrio sp., Vibrio sp. A9m
Protein: alg (C4TIN8) [Agarivorans sp., Agarivorans sp. JAM-A1m]; alg (C4TJD2), alg (C4TJD3), alg (C4TJD4) (sequence contains a putative signal sequence of 23 amino acids; alg (C4TJD2): isoform A9mT; strain JAM-A9m; alg (C4TJD3): isoform A9mC; strain JAM-A9m; alg (C4TJD4): isoform A9mL; strain JAM-A9m) [Vibrio sp., Vibrio sp. A9m]
Substrates and products: alginate -> ? (preferably degrades M blocks) [Agarivorans sp., Agarivorans sp. JAM-A1m]; alginate -> unsaturated algino-oligosaccharides [Vibrio sp., Agarivorans sp., Vibrio sp. A9m, Agarivorans sp. JAM-A1m]; alginate -> unsaturated algino-oligosaccharides (isoform A9mT favorably degrades mannuronate polymer in alginate, the relative activities for alginate, beta-D-mannuronic acid, 1,4 linked alpha-L-guluronic acid, and 1,4 linked alpha-L-guluronic acid/beta-D-mannuronic acid blocks are 100%, 75%, 21%, and 15%, respectively, under the standard assay conditions at pH 7.5) [Vibrio sp., Vibrio sp. A9m]; beta-D-mannuronyl linkage in alginate -> ? (preferably degrades the M block over the G block in alginate) [Vibrio sp., Vibrio sp. A9m]; the relative activities for alginate, M, G, and GM blocks are 100%, 75%, 21%, and 15%, respectively [Vibrio sp., Vibrio sp. A9m]; poly(beta-D-mannuronate) -> ? [Agarivorans sp., Agarivorans sp. JAM-A1m]
Metals and ions: Cs+ (0.2 M, 2500% of initial activity) [Vibrio sp.]; K+ (0.2 M, 2500% of initial activity) [Vibrio sp.]; Li+ (0.2 M, 1880% of initial activity) [Vibrio sp.]; Sn2+, Ca2+, Mn2+, and Mg2+ do not influence enzyme activity of isoform A9mT [Vibrio sp.]; Na+ (0.2 M, 2200% of initial activity) [Vibrio sp.]; NH4+ (0.2 M, 2270% of initial activity) [Vibrio sp.]; Rb+ (0.2 M, 2500% of initial activity) [Vibrio sp.]
Activators (+): (NH4)2SO4 ((NH4)2SO4 at 0.2 M increases the original activity of isoform A9mT 23.5times) [Vibrio sp.]; CH3COO- NH4+ (CH3COONH4 at 0.2 M increases the original activity of isoform A9mT 20.9times) [Vibrio sp.]; CH3COONa (CH3COONa at 0.2 M increases the original activity of isoform A9mT 21times) [Vibrio sp.]; CsCl (CsCl at 0.2 M increases the original activity of isoform A9mT 25times) [Vibrio sp.]; KCl (KCl at 0.2 M increases the original activity of isoform A9mT 24.9times) [Vibrio sp.]; LiCl (LiCl at 0.2 M increases the original activity of isoform A9mT 18.8times) [Vibrio sp.]; 5 mM EDTA and EGTA do not influence enzyme activity of isoform A9mT [Vibrio sp.]; NaBr (NaBr at 0.2 M increases the original activity of isoform A9mT 21.8times) [Vibrio sp.]; NaCl (recombinant isoform A9mT is remarkably activated in the presence of NaCl, when 0.4 M NaCl is added to the reaction mixture, the activity is increased maximally to 24times the original activity, the activity gradually decreases at higher NaCl concentrations, but is still activated 20times at 0.8 M and 8 times at 1.6 M NaCl) [Vibrio sp.]; NaF (NaF at 0.2 M increases the original activity of isoform A9mT 21.7times) [Vibrio sp.]; NH4Cl (NH4Cl at 0.2 M increases the original activity of isoform A9mT 22.7times) [Vibrio sp.]; Nonidet P40 (the enzyme is moderately activated by Nonidet P40 by 134%) [Vibrio sp.]; RbCl (RbCl at 0.2 M increases the original activity of isoform A9mT 25times) [Vibrio sp.]; Tween 20 (the enzyme is moderately activated by Tween 20 by 139%) [Vibrio sp.]
Inhibitors (-): Co2+ (isoform A9mT is inhibited by 14% at 1 mM) [Vibrio sp.]; Cu2+ (isoform A9mT is inhibited by 16% at 1 mM) [Vibrio sp.]; NaCl (in the presence of 0.2 M NaCl, the residual activities of isoform A9mL from pH 6 to 10 are decreased 40-75% of those observed in the absence of NaCl) [Vibrio sp.]; Ni2+ (isoform A9mT is inhibited by 35% at 1 mM) [Vibrio sp.]; SDS (strongly inhibits the enzyme activity by 90%) [Vibrio sp.]; Sr2+ (isoform A9mT is inhibited by 14% at 1 mM) [Vibrio sp.]; Zn2+ (isoform A9mT is inhibited by 19% at 1 mM) [Vibrio sp.]
Specific activity: 1401 µmol/min/mg (pH 7.5, 30°C) [Vibrio sp.]
Post-translational modification: proteolytic modification (sequence contains a putative signal sequence of 23 amino acids) [Vibrio sp.]
Subunits: x * 30218, calculated [Agarivorans sp.]; monomer (1 * 31000, isoform A9mT, Bio-Gel-A0.5 m gel filtration) [Vibrio sp.]; monomer (1 * 29643, calculated, 1 * 28000, SDS-PAGE) [Vibrio sp.]
Molecular weight: 25010 Da (isoform A9mC, calculated from amino acid sequence) [Vibrio sp.]; 28000 Da (isoform A9mT, SDS-PAGE) [Vibrio sp.]; 29640 Da (isoform A9mT, calculated from amino acid sequence) [Vibrio sp.]; 29643 Da (1 * 29643, calculated, 1 * 28000, SDS-PAGE) [Vibrio sp.]; 30218 Da (x * 30218, calculated) [Agarivorans sp.]; 30220 Da (isoform A1mU, calculated from amino acid sequence) [Agarivorans sp.]; 31000 Da (gel filtration) [Vibrio sp.]; 31000 Da (isoform A9mT, Bio-Gel-A0.5 m gel filtration) [Vibrio sp.]; 54430 Da (isoform A9mL, calculated from amino acid sequence) [Vibrio sp.]
pH optimum: 7.6-9 [Vibrio sp.]; 7.6-9 (recombinant isoform A9mT, in 100 mM Tris-HCl buffer, MOPS buffer, and glycine-NaOH buffer in the presence of 0.2 M NaCl) [Vibrio sp.]; 8-9 (crude recombinant A9mL isozyme) [Vibrio sp.]
Temperature optimum: 30 °C (recombinant isoform A9mT, around 30°C in the presence of 0.2 M NaCl at pH 7.5) [Vibrio sp.]
pI: 4.7 (isoform A9mC, calculated from amino acid sequence) [Vibrio sp.]; 4.9 (isoform A9mL, calculated from amino acid sequence) [Vibrio sp.]; 6.4 (calculated) [Agarivorans sp.]; 6.4 (isoform A1mU, calculated from amino acid sequence) [Agarivorans sp.]; 7.2 (calculated) [Vibrio sp.]; 7.2 (isoform A9mT, calculated from amino acid sequence) [Vibrio sp.]
pH stability: 7-10 (isoform A9mT is stable at pH 7.0-10.0 in various 20 mM buffers without NaCl after incubation at 30°C for 15 min) [Vibrio sp.]; 9.5-10 (the relative activities at pH 9.5 and 10 in glycine-NaOH buffer are approximately 50% and 20%, respectively, of the maximal activity of isoform A9mL) [Vibrio sp.]
Thermal stability: 5-50 °C (the relative activities of isoform A9mT at 10°C and 2°C are around 45% and 30% of the maximal activity at 30°C, respectively, isoform A9mT shows the highest thermal stability in the presence of NaCl, recombinant isoform A9mT is rapidly inactivated above 30°C when the enzyme is incubated at 5°C to 50°C for 15 min in 100 mM Tris-HCl buffer (pH 7.5) with or without 0.2 M NaCl and the enzyme is rapidly inactivated when incubated at above 40°C in the absence of NaCl) [Vibrio sp.]
Cloning: expressed in Escherichia coli DH5alpha cells [Vibrio sp., Agarivorans sp.]; expression in Escherichia coli [Vibrio sp.]
Purification: DEAE-Toyopearl column chromatography [Vibrio sp., Agarivorans sp.]
Names used: A1mU (isoform) [Agarivorans sp.]; A9mC (isoform) [Vibrio sp.]; A9mL (isoform) [Vibrio sp.]; A9mT [Vibrio sp.]; A9mT (isoform) [Vibrio sp.]; alg [Agarivorans sp.]; alginate lyase [Vibrio sp., Agarivorans sp.]

Inoue, A.; Mashino, C.; Kodama, T.; Ojima, T. Protoplast preparation from Laminaria japonica with recombinant alginate lyase and cellulase (2011), Mar. Biotechnol., 13, 256-263.
Organisms: Haliotis discus hannai
Substrates and products: alginate -> unsaturated algino-oligosaccharides (recombinant Aly has the capacity to degrade alginate components for protoplast isolation); alpha-L-mannuronyl linkage in alginate -> ?
Specific activity: the specific activity of the recombinant enzyme at 30°C in buffer containing 10 mM NaPi (pH 8.0) is 2490 units/mg, one unit of lyase activity is defined as the amount of enzyme that increases the absorbance at 235 nm by 0.01 unit after 1 min; 2490 µmol/min/mg (30°C, pH 8.0)
pH optimum: 8.7
pH range: 8-9.5
Temperature optimum: 35 °C
Temperature range: 30-45 °C
Thermal stability: 50 °C (30 min, 50% residual activity); 50 °C (the activity of recombinant Aly is decreased by 50% after incubation at 50°C for 30 min)
Cloning: baculoviral expression system; expressed as secreted proteins with baculoviral expression systems in Sf9 cells
Purification: ammonium sulfate precipitation and Ni-NTA column chromatography
Application: use of recombinant abalone alginate lyase and beta-1,4-endoglucanase for protoplast isolation from Laminaria japonica. In Laminaria japonica blades pretreated with proteinase K and incubated in artificial seawater containing alginate lyase and beta-1,4-endoglucanase, the protoplast number is increased up to 5000000 protoplasts/g fresh weight. These cells are mostly derived from the epidermal layer rather than the cortical layer. Results suggest that at least three enzymes, alginate lyase, cellulase, and protease, are essential for effective protoplast isolation from Laminaria japonica
Names used: alginate lyase; ALY; oligoalginate lyase

Li, L.; Jiang, X.; Guan, H.; Wang, P.; Guo, H. Three alginate lyases from marine bacterium Pseudomonas fluorescens HZJ216: Purification and characterization (2011), Appl. Biochem. Biotechnol., 164, 305-317.
Organisms: Pseudomonas fluorescens, Pseudomonas fluorescens HZJ216
Protein: isolated from brown seaweed in the Yellow Sea of China [Pseudomonas fluorescens, Pseudomonas fluorescens HZJ216]
Natural substrates and products: alginate lyase A degrades M and G blocks, and the enzyme activity acting on M block is much more than that of G block, while for alginate lyase B, the enzyme activities on M block are slightly higher than that of G block [Pseudomonas fluorescens, Pseudomonas fluorescens HZJ216]
Substrates and products: alpha-L-mannuronyl linkage in alginate -> ? (alginate lyases A and B have the activities for both M and G blocks. For isoform A, the enzyme activity acting on M block is much more than that of G block, for alginate lyase B, the enzyme activity on M block is slightly higher than that on G block and there is no obvious substrate specificity difference between them) [Pseudomonas fluorescens, Pseudomonas fluorescens HZJ216]; poly(beta-(1->4)-D-mannuronate) -> ? [Pseudomonas fluorescens, Pseudomonas fluorescens HZJ216]
Metals and ions: Ca2+ (activates) [Pseudomonas fluorescens]; Ca2+ (50 mM, isoform A 117%, isoform B 131% of initial activity) [Pseudomonas fluorescens]; Cu2+ (activates) [Pseudomonas fluorescens]; K+ (activates) [Pseudomonas fluorescens]; K+ (50 mM, isoform A 132%, isoform B 110% of initial activity) [Pseudomonas fluorescens]; Mg2+ (activates) [Pseudomonas fluorescens]; Mg2+ (50 mM, isoform A 116%, isoform B 121%, isoform C 114% of initial activity) [Pseudomonas fluorescens]; no effect by Li+ at 50 mM [Pseudomonas fluorescens]; Na+ (is essential for the activity of all the three lyases) [Pseudomonas fluorescens]; NaCl (activates at 1.5%) [Pseudomonas fluorescens]
Inhibitors (-): Ba2+ (50 mM, isoform A 89%, isoform B 44%, isoform C 42% of initial activity) [Pseudomonas fluorescens]; Co2+ (50 mM, isoform A 67%, isoform B 66%, isoform C 29% of initial activity) [Pseudomonas fluorescens]; Fe2+ (50 mM, no residual activity; complete inhibition of all isozymes at 50 mM) [Pseudomonas fluorescens]; Fe3+ [Pseudomonas fluorescens]; Zn2+ (50 mM, isoform A 10%, isoform B 14%, isoform C 12% of initial activity) [Pseudomonas fluorescens]
Specific activity: 21.77 µmol/min/mg (alginate lyase C, substrate with M blocks, pH 7.0, 30°C) [Pseudomonas fluorescens]; 129 µmol/min/mg (alginate lyase C, substrate with G blocks, pH 7.0, 30°C) [Pseudomonas fluorescens]; 330 µmol/min/mg (alginate lyase B, substrate with G blocks, pH 7.0, 30°C) [Pseudomonas fluorescens]; 382 µmol/min/mg (alginate lyase B, substrate with M blocks, pH 7.0, 30°C) [Pseudomonas fluorescens]; 382 µmol/min/mg (isoform B, substrate poly(beta-D-mannuronate), pH 7.0, 30°C) [Pseudomonas fluorescens]; 390 µmol/min/mg (alginate lyase A, substrate with G blocks, pH 7.0, 30°C) [Pseudomonas fluorescens]; 467 µmol/min/mg (isoform B, substrate sodium alginate, pH 7.0, 30°C) [Pseudomonas fluorescens]; 651 µmol/min/mg (alginate lyase A, substrate with M blocks, pH 7.0, 30°C) [Pseudomonas fluorescens]; 651 µmol/min/mg (isoform A, substrate poly(beta-D-mannuronate), pH 7.0, 30°C) [Pseudomonas fluorescens]; 653 µmol/min/mg (isoform A, substrate sodium alginate, pH 7.0, 30°C) [Pseudomonas fluorescens]; 1123 µmol/min/mg (extracellular enzyme, pH 7.0, 30°C) [Pseudomonas fluorescens]
Subunits: x * 60250, alginate lyase A, SDS-PAGE, x * 36000, alginate lyase B, SDS-PAGE, x * 23000, alginate lyase C, SDS-PAGE [Pseudomonas fluorescens]; x * 60250, isoform A, x * 36000, isoform B, x * 23000, isoform C, SDS-PAGE [Pseudomonas fluorescens]
Molecular weight: 23000 Da (x * 60250, alginate lyase A, SDS-PAGE, x * 36000, alginate lyase B, SDS-PAGE, x * 23000, alginate lyase C, SDS-PAGE) [Pseudomonas fluorescens]; 23000 Da (x * 60250, isoform A, x * 36000, isoform B, x * 23000, isoform C, SDS-PAGE) [Pseudomonas fluorescens]; 36000 Da (x * 60250, alginate lyase A, SDS-PAGE, x * 36000, alginate lyase B, SDS-PAGE, x * 23000, alginate lyase C, SDS-PAGE) [Pseudomonas fluorescens]; 36000 Da (x * 60250, isoform A, x * 36000, isoform B, x * 23000, isoform C, SDS-PAGE) [Pseudomonas fluorescens]; 60250 Da (x * 60250, alginate lyase A, SDS-PAGE, x * 36000, alginate lyase B, SDS-PAGE, x * 23000, alginate lyase C, SDS-PAGE) [Pseudomonas fluorescens]; 60250 Da (x * 60250, isoform A, x * 36000, isoform B, x * 23000, isoform C, SDS-PAGE) [Pseudomonas fluorescens]
pH optimum: 7 [Pseudomonas fluorescens]
pH range: 3-11 (activity range, profile, overview) [Pseudomonas fluorescens]
Temperature optimum: 3.5 °C [Pseudomonas fluorescens]; 35 °C [Pseudomonas fluorescens]
Temperature range: 25 °C (isoform C, 54% of maximum activity) [Pseudomonas fluorescens]; 25-60 °C (activity range, the lyases possess more than 60% activity in the range of 25°C to 40°C except alginate lyase C at 25°C which is 53.89% activity, but the activities decrease above 40°C) [Pseudomonas fluorescens]; 25-40 °C (isoforms A, B, more than 60% of maximum activity) [Pseudomonas fluorescens]
pI: 4 (alginate lyase A, isoelectri focusing) [Pseudomonas fluorescens]; 4 (isoform A, isoelectric focusing) [Pseudomonas fluorescens]; 4.36 (alginate lyase B, isoelectri focusing) [Pseudomonas fluorescens]; 4.4 (isoform B, isoelectric focusing) [Pseudomonas fluorescens]; 4.59 (alginate lyase C, isoelectri focusing) [Pseudomonas fluorescens]; 4.6 (isoform C, isoelectric focusing) [Pseudomonas fluorescens]
pH stability: 5-7 (alginate lyase C, stable) [Pseudomonas fluorescens]; 5-7 (isoform C) [Pseudomonas fluorescens]; 5-9 (alginate lyase A and B, stable) [Pseudomonas fluorescens]; 5-9 (isoforms A and B) [Pseudomonas fluorescens]
Thermal stability: 35 °C (30 min, isoform B 59% residual activity, isoform C 55% residual activity) [Pseudomonas fluorescens]; 40 °C (isoform A, 30 min, 70% residual activity) [Pseudomonas fluorescens]
Purification: native alginate lyases, by acetone precipitation, anion exchange chromatography, and gel filtration [Pseudomonas fluorescens]
Names used: alginate lyase A [Pseudomonas fluorescens]; alginate lyase B [Pseudomonas fluorescens]; alginate lyase C [Pseudomonas fluorescens]